A human disease entry

Genes
- GYG1 (glycogenin 1)

Pathways
- Starch and sucrose metabolism (hsa00500)

Networks
- Glycogen metabolism (nt06017)

The disease described above: Glycogen storage disease type XV
KEGG disease H01955
Category: Inherited metabolic disorder

Glycogen storage disease type XV(GSD-XV) is an autosomal recessive disorder of glycogen metabolism. GSD-XV is caused by mutations in the GYG1 gene, which encodes the glycogenin. The typical presentations are muscle weakness and cardiomyopathy.

Parent group
- Glycogen storage disease
- Muscle glycogen storage disease

Classification
- Human diseases in ICD-11 classification > 05 Endocrine, nutritional or metabolic diseases > Metabolic disorders > Inborn errors of metabolism > 5C51  Inborn errors of carbohydrate metabolism
- Pathway-based classification of diseases > Carbohydrate metabolism > nt06017  Glycogen metabolism

Cross-references
- ICD-11: 5C51.3
- OMIM: 613507

References
- Moslemi AR et al. Glycogenin-1 deficiency and inactivated priming of glycogen synthesis. N Engl J Med 362:1203-10 (2010) doi:10.1056/NEJMoa0900661
